Comparative Transcriptomics and Proteomics of Cancer Cell Lines Cultivated by Physiological and Commercial Media
Comparative Transcriptomics and Proteomics of Cancer Cell Lines Cultivated by Physiological and Commercial Media. Junyao Wang, et al. Biomolecules. 2022 Nov;12(11):1575. PMC9687725, F6

Activated unfolded protein response pathway of protein expressions in CRL cell line cultivated by Plasmax in comparison with DMEM. Color codes and symbols are the same as . The inset table provides the p-values and fold-change numbers of proteins and their corresponding transcripts that are involved in this pathway.

Candidate Homo sapiens genes, from OCR of the figure and alias matching: MAK, CDR3, HSPA9, CANX
Candidate Mus musculus genes, from OCR of the figure and alias matching: Mak, Cdr3, Hspa9, Canx
